sulfite reductase

Organism: Escherichia coli K-12
Cofactors: 4Fe-4S, FAD, Flavin Mononucleotide, Siroheme

Subunits
Sulfite reductase [NADPH] flavoprotein alpha-component (cysJ, UniProt P38038), 8 copies, EC 1.8.1.2. Involved in sulfite reductase (NADPH) activity. Component of the sulfite reductase complex that catalyzes the 6-electron reduction of sulfite to sulfide. This is one of several activities required for the biosynthesis of L- cysteine from sulfate. The flavoprotein component catalyzes the electron flow from NADPH -> FAD -> FMN to the hemoprotein component.
Sulfite reductase [NADPH] hemoprotein beta-component (cysI, UniProt P17846), 4 copies, EC 1.8.1.2. Involved in sulfite reductase (NADPH) activity. Component of the sulfite reductase complex that catalyzes the 6-electron reduction of sulfite to sulfide. This is one of several activities required for the biosynthesis of L- cysteine from sulfate.

Reactions catalysed
3 NADPH + 5 Hydrogen Ion + Sulfite => Hydrogen sulfide + 3 Water + 3 NADP
Sulfite + 3 NADPH + 5 Hydrogen Ion => 3 Water + NADP + Hydrogen sulfide
Sulfide + Water + 3 NADP => Sulfite + 3 NADPH
Riboflavin + NADPH + 2 Hydrogen Ion => Riboflavin reduced + NADP